Schematic model for the activation of NFKB signaling pathways
The complex interplay between autophagy and NF-κB signaling pathways in cancer cells. Aurore Trocoli, et al. Am J Cancer Res. 2011;1(5):629-649. PMC3189824, F2

Schematic model for the activation of NF-κB signaling pathways. In the canonical NF-κB pathway, stimulation of pro-inflammatory receptors activates the IKK complex (comprised of IKKα, IKKβ and IKKγ) leading to the phos-phorylation of IKBCX and its proteasomal degradation. This induces the translocation of p65/p50 dimers into the nucleus where the dimer binds to the promoter regions of a subset of target genes. In the noncanonical NF-κB pathway, stimulation of BAFF-R, CD40, and lymphotoxina-β receptor (LTβR) leads to the stabilization of NIK and results in the activation of the IKKα homo-dimers. Active IKKα, in turn, induces the phosphorylation of the NF-κB family member NF-κB2/p100 leading to its processing by the proteasome to generate p52. This allows the translocation of the p52/Rel B dimer into nucleus where it regulates the transcription of target genes. For details, see text.

Automatic matches of the figure's words to Homo sapiens gene names (unchecked): LTBR, CD40, REL, RELB, PTS
